Activated NTRK3 signals through PLCG1

Organism: Homo sapiens
Source: Reactome R-HSA-9034793; GO: positive regulation of neurotrophin TRK receptor signaling pathway (GO:0051388)

The receptor tyrosine kinase NTRK3 (TRKC), when activated by its ligand NTF3 (NT-3), induces PLCG1 phosphorylation, triggering PLCG1 signaling (Marsh and Palfrey 1996, Yuen and Mobley 1999).
PMID: 8752100, 10486198

Parent pathway: Signaling by NTRK3 (TRKC)

Steps in order:

(1) Activated NTRK3 binds PLCG1
Inputs: NTF3:p-5Y-NTRK3 homodimer + PLCG1
Outputs: NTF3:p-5Y-NTRK3 homodimer:PLCG1
Compartment: plasma membrane
Upon activation by NTF3 (NT-3), autophosphorylated NTRK3 (TRKC) binds Phospholipase C gamma1 (PLCG1) (Yuen and Mobley 1999, Huang and Reichardt 2001).
Where:
  NTF3:p-5Y-NTRK3 homodimer = complex of NTF3 homodimer, 2 p-5Y-NTRK3
  NTF3 homodimer = complex of 2 NTF3
  p-5Y-NTRK3: with O4'-phospho-L-tyrosine at 516, O4'-phospho-L-tyrosine at 705, O4'-phospho-L-tyrosine at 709, O4'-phospho-L-tyrosine at 710, O4'-phospho-L-tyrosine at 834
  NTF3:p-5Y-NTRK3 homodimer:PLCG1 = complex of NTF3:p-5Y-NTRK3 homodimer, PLCG1
PMID: 10486198
Follows, from another pathway: NTRK3 dimers trans-autophosphorylate (in NTF3 activates NTRK3 signaling)
Followed by: step 2

(2) NTRK3 phosphorylates PLCG1
Inputs: 4 ATP [cytosol] + NTF3:p-5Y-NTRK3 homodimer:PLCG1 [plasma membrane]
Outputs: 4 ADP [cytosol] + NTF3:p-5Y-NTRK3 homodimer:p-4Y-PLCG1 [plasma membrane]
Enzyme or catalyst: NTF3:p-5Y-NTRK3 homodimer:PLCG1 [plasma membrane], protein tyrosine kinase activity (active unit: NTF3:p-5Y-NTRK3 homodimer) (EC 2.7.10.2)
Kinase activity of NTRK3 (TRKC) is needed for tyrosine phosphorylation and activation of PLCG1 in response to NTF3 (NT-3) (Guiton et al. 1995, Marsh and Palfrey 1996). NTRK3-mediated phosphorylation sites on PLCG1 have not been determined but are predicted to involve four tyrosine residues whose phosphorylation is known to be required for the phospholipase activity of PLCG1: Y472, Y771, Y783 and Y1253.
Where:
  NTF3:p-5Y-NTRK3 homodimer:p-4Y-PLCG1 = complex of NTF3:p-5Y-NTRK3 homodimer, p-PLCG1
  p-PLCG1: with O4'-phospho-L-tyrosine at 472, O4'-phospho-L-tyrosine at 771, O4'-phospho-L-tyrosine at 783, O4'-phospho-L-tyrosine at 1253
PMID: 8752100, 7657612
Followed by: step 3

(3) Activated PCLG1 dissociates from NTRK3
Inputs: NTF3:p-5Y-NTRK3 homodimer:p-4Y-PLCG1
Outputs: NTF3:p-5Y-NTRK3 homodimer + p-PLCG1
Compartment: plasma membrane
Based on the accepted model of PLCgamma1 (PLCG1) signaling, although this has not been tested in the context of the NTRK3 (TRKC) receptor-mediated activation of PLCG1, phosphorylated, active, PLCG1 dissociates from the receptor tyrosine kinase and catalyzes formation of DAG and IP3 second messengers (Carpenter and Ji 1999). Activation of rat Ntrk3 by human NTF3 (NT-3) is known to result in tyrosine phosphorylation of rat Plcg1 and activation of DAG and IP3 signaling (Marsh and Palfrey 1996).
PMID: 10579907

Genes (3): NTF3, NTRK3, PLCG1